Curated chemical-gene interactions, Comparative Toxicogenomics Database
Organism: Rattus norvegicus

The compound binds to protein:
- Oprd1, Oprk1, Oprm1 (PMID 7562497)

The compound results in increased secretion of protein:
- Crh (PMID 3031743)

Interactions in context:
- the compound affects the reaction [Dynorphins results in decreased secretion of CRH protein] (PMID 3031743)
- the compound inhibits the reaction [beta-Endorphin results in decreased secretion of CRH protein] (PMID 3031743)
- the compound inhibits the reaction [Lipopolysaccharides results in increased expression of TNF protein] (PMID 15917999)

Effects on cell and tissue processes:
- the compound results in increased cell differentiation, in Somatosensory Cortex (PMID 8384517)
- the compound results in increased detection of oxidative stress, in Liver (PMID 24486436)
- the compound inhibits the reaction [Lipopolysaccharides results in decreased regulation of blood pressure], in Blood Vessels (PMID 15917999)
- the compound results in increased regulation of blood pressure, in Blood Vessels (PMID 16023251)
- the compound inhibits the reaction [Lipopolysaccharides results in decreased regulation of heart rate], in Heart (PMID 15917999)
- the compound results in increased regulation of heart rate, in Heart (PMID 16023251)
- the compound inhibits the reaction [carfentanil inhibits the reaction [Carbachol results in increased small intestine smooth muscle contraction]], in Muscle, Smooth (PMID 37245850)
- the compound inhibits the reaction [Remifentanil inhibits the reaction [Carbachol results in increased small intestine smooth muscle contraction]], in Muscle, Smooth (PMID 37245850)
- the compound affects the reaction [Norepinephrine results in increased vasoconstriction], in Aorta (PMID 15917999)
- the compound promotes the reaction [Phenylephrine results in increased vasoconstriction], in Mesenteric Arteries (PMID 11448484)
- the compound affects the reaction [Acetylcholine results in increased vasodilation], in Aorta (PMID 15917999)
- the compound promotes the reaction [Acetylcholine results in increased vasodilation], in Mesenteric Arteries (PMID 11448484)

Compound: Naltrexone (MeSH D009271)
